# Ammonium sulfate (NF)
KEGG drug D08853

Properties:
- Formula: SO4. 2NH4
- Exact mass: 132.0205
- Mol weight: 132.14

Efficacy:
- Pharmaceutic aid

Cross-references:
- CAS: 7783-20-2
- PubChem: 96025536
- LigandBox: D08853
- NIKKAJI: J43.665H
